2-naphthol
Danio rerio, Comparative Toxicogenomics Database, MeSH C028405

Effects on cell and tissue processes:
- [2-naphthol affects larval behavior] which affects chemosensory behavior (PMID 29094189)
- 2-naphthol affects embryo development, in Embryo, Nonmammalian (PMID 29094189)
- [1-Methyl-4-phenyl-1,2,3,6-tetrahydropyridine affects hydrocarbon metabolic process] which results in decreased abundance of 2-naphthol, in Embryo, Nonmammalian (PMID 38925209)
- nicotinamide-beta-riboside inhibits the reaction [[1-Methyl-4-phenyl-1,2,3,6-tetrahydropyridine affects hydrocarbon metabolic process] which results in decreased abundance of 2-naphthol], in Embryo, Nonmammalian (PMID 38925209)
- 2-naphthol affects larval behavior (PMID 29094189)
- [2-naphthol affects larval behavior] which affects optomotor response (PMID 29094189)
- 2-naphthol affects larval development, in Yolk Sac (PMID 29094189)
- 2-naphthol affects larval development, in Body Regions (PMID 29094189)
- [2-naphthol affects larval development] which affects pectoral fin development, in Body Regions (PMID 29094189)
- [2-naphthol affects larval development] which affects pericardium development, in Body Regions (PMID 29094189)
- [2-naphthol affects larval development] which affects thigmotaxis, in Body Regions (PMID 29094189)
